Organism: Homo sapiens

Regulation collected from pathway and interaction resources:
- AR (Androgen receptor) regulates transcription of [this gene product] [HTRIdb; PMID 20610535]
- FOXP3 (Forkhead box protein P3) regulates transcription of [this gene product] [HTRIdb; PMID 20554955]
- hsa-miR-15a-5p targets the mRNA of [this gene product] [miRecords; PMID 18362358]
- hsa-miR-16 targets the mRNA of [this gene product] [miRecords; PMID 18362358]
- Binding partners, no direction known: RBSN [BioGRID, HINT, HPRD, IntAct, KEGG; PMID 19931244, 33961781, 35271311, 11062261, 25416956]; STX16 [HINT, HPRD, HuRI, IntAct; PMID 33961781, 35271311, 12110575]

Intercellular roles and location: intracellular

Target: VPS45
Identifier: Q9NRW7
Protein name: Vacuolar protein sorting-associated protein 45